Glypican 3 (gene GPC3, UniProt Q3ZBZ6, BMDBP01580)

Organism: Bos taurus
Type: enzyme
General function: Involved in heparan sulfate proteoglycan binding
Specific function: Cell surface proteoglycan that bears heparan sulfate.

Associated metabolites
Heparan sulfate